Organism: Mus musculus
Source: PhosphoSitePlus regulatory sites

Modified sites with a known effect (2):
- Y396 phosphorylation: CPPGAAEyQVPTSLR | function: molecular association, regulation; phosphorylation | protein binding: MUSK (induced); CRKL (induced); CRK (induced) | note: plays an important role in AChR clustering; stimulates MuSK and AChR phosphorylation | PMID 21041412
- Y406 phosphorylation: PTSLRHHyDTPRSLR | function: molecular association, regulation; phosphorylation | protein binding: MUSK (induced); NCK1 (induced); CRKL (induced); NCK2 (induced); CRK (induced) | note: plays an important role in AChR clustering; stimulates MuSK and AChR phosphorylation | PMID 21041412

Protein: Dok7 (docking protein 7)
Protein type: Activator; Adaptor/scaffold
UniProt: Q18PE0
